MNXR194480: reaction in the MetaNetX namespace

Reaction: tetracosanoyl-CoA + (4R)-hydroxysphing-(8Z)-enine = N-tetracosanoyl-(4R)-hydroxysphing-(8Z)-enine + H(+) + CoA
Mass and charge balanced.
Compounds:
- tetracosanoyl-CoA (MNXM1104012; chebi:65052), C45H78N7O17P3S, charge -4, SMILES CCCCCCCCCCCCCCCCCCCCCCCC(=O)SCCNC(=O)CCNC(=O)[C@H](O)C(C)(C)COP(=O)([O-])OP(=O)([O-])OC[C@H]1O[C@@H](N2C=NC3=C2N=CN=C3N)[C@H](O)[C@@H]1OP(=O)([O-])[O-]
- (4R)-hydroxysphing-(8Z)-enine (MNXM22524; chebi:157607), C18H38NO3, charge 1, SMILES CCCCCCCCC/C=C\CCC[C@@H](O)[C@@H](O)[C@@H]([NH3+])CO
- N-tetracosanoyl-(4R)-hydroxysphing-(8Z)-enine (MNXM1120413; chebi:157621), C42H83NO4, charge 0, SMILES CCCCCCCCC/C=C\CCC[C@@H](O)[C@@H](O)[C@H](CO)NC(=O)CCCCCCCCCCCCCCCCCCCCCCC
- H(+) (MNXM1; mnx:PROTON), H, charge 1, SMILES [H+]
- CoA (MNXM727276; chebi:57287), C21H32N7O16P3S, charge -4, SMILES CC(C)(COP(=O)([O-])OP(=O)([O-])OC[C@H]1O[C@@H](N2C=NC3=C2N=CN=C3N)[C@H](O)[C@@H]1OP(=O)([O-])[O-])[C@@H](O)C(=O)NCCC(=O)NCCS

The same reaction in each source database:
- Rhea 65640: (4R)-hydroxysphing-(8Z)-enine + tetracosanoyl-CoA = N-tetracosanoyl-(4R)-hydroxysphing-(8Z)-enine + CoA + H(+)
